# CNTNAP4
Organism: Homo sapiens
Identifier: Q9C0A0
Protein name: Contactin-associated protein-like 4

Regulation collected from pathway and interaction resources:
1. MAST3 (Microtubule-associated serine/threonine-protein kinase 3) acts on CNTNAP4 [PhosphoPoint, SPIKE; PMID 12421765, 17145710]
2. CASK (Peripheral plasma membrane protein CASK) acts on CNTNAP4 [DOMINO, HPRD, PDZBase, PhosphoPoint, SPIKE; PMID 12093160]
3. STAT6 (Signal transducer and activator of transcription 6) regulates transcription of CNTNAP4 [PAZAR; PMID 21828071]
4. Binding partners, no direction known: FBXO21 [HPRD, SPIKE; PMID 12421765, 17145710]; MACF1 [HPRD, SPIKE; PMID 12421765, 17145710]; MACF1 [HPRD, SPIKE; PMID 12421765, 17145710]; RANBP10 [HPRD, SPIKE; PMID 12421765, 17145710]; TIAM1 [DIP, HINT, LMPID; PMID 23395182, 27998539, 20361982]

Intercellular roles and location: adhesion, cell adhesion, cell surface, extracellular, plasma membrane transmembrane, receptor, transmembrane